Pathway figure: Schematic representation summarizing the mechanism concerning neuroprotective actions of PACAP in neurodegenerative diseases
Paper: Neuroprotective roles of pituitary adenylate cyclase-activating polypeptide in neurodegenerative diseases. Eun Hye Lee, et al. BMB Rep. 2014 Jul;47(7):369-375. PMC4163857, F1
Candidate Mus musculus genes, from OCR of the figure and alias matching: Ad, Pd, ac, Bax, Bdnf, Bc1

Caption: Schematic representation summarizing the mechanism concerning neuroprotective actions of PACAP in neurodegenerative diseases. PACAP binding with PAC1 receptors activates adenylate cyclase (AC)-linked signal transduction pathway. PACAP triggers the anti-apoptotic transcriptional target gene expression. PACAP also inhibits apoptotic signaling responses, including ROS generation, mitochondrial Bax and cytochrome C release, and subsequence caspase-3 activation.
